COPG: innate immunity interactions
Curated in InnateDB. Organism: Homo sapiens.

- RNF2 interacts with COPG (physical association). anti bait coimmunoprecipitation, epithelial cell, prostate gland, PMID 24457600; affinity chromatography technology, PMID 24457600